Thermodynamics of the reactions of glucose-6-phosphate dehydrogenase (EC 1.1.1.49), NIST TECRDB

D-glucose 6-phosphate(aq) + NADP(aq) = D-glucono-1,5-lactone 6-phosphate(aq) + NADPH(aq)
  Wurster B.; Hess B.; Hoppe-Seyler's Z. Physiol. Chem.; 354 407 (1973). Method: spectrophotometry. Buffer: imidazole (0.050 mol dm-3) + HCl.
  - K' 20, T 298.15 K, pH 7.6, rating C
D-glucose 6-phosphate(aq) + NADP(aq) = D-glucono-1,5-lactone 6-phosphate(aq) + NADPH(aq)
  Wurster B.; Hess B.; Hoppe-Seyler's Z. Physiol. Chem.; 351 1537 (1970). Method: spectrophotometry. Buffer: imidazole (0.050 mol dm-3) + HCl.
  - K' 52, T 298.15 K, pH 7.6, rating D
  - K' 1.3, T 298.15 K, pH 6.4, rating D
D-glucose 6-phosphate(aq) + NADP(aq) = D-glucono-1,5-lactone 6-phosphate(aq) + NADPH(aq)
  Glaser L.; Brown D.H.; J. Biol. Chem.; 216 67 (1955). Method: spectrophotometry. Buffer: maleate (0.063 mol dm-3).
  - K' 1.5, T 301.15 K, pH 6.4, rating B